MNXR158651: 3-Hydroxyacyl Coenzyme A Dehydrogenase

Reaction: NADH (MNXM10) + 3-oxopentanoyl-CoA (MNXM1101900) + H(+) (MNXM1) = 3-hydroxypentanoyl-CoA (MNXM1101909) + NAD(+) (MNXM8)
Mass and charge balanced.

The same reaction in each source database:
- BiGG HMR_3204 (3-Hydroxyacyl Coenzyme A Dehydrogenase): H+ + Nicotinamide adenine dinucleotide - reduced + 3-Oxopentanoyl Coenzyme A = Nicotinamide adenine dinucleotide + 3-Hydroxypentanoyl Coenzyme A
